Pathway figure: Tryptophan metabolism and the kynurenine pathway in inflammatory depression
Paper: Kynurenine pathway metabolites are increased in inflammatory depression and decrease with omega-3 treatment. Jesper Lindahl, et al. Brain Behav Immun Health. 2026 May;53(NA). PMC13066792, F1
Text mining of the figure suggests these Homo sapiens genes: TNF, IFNG, KMO, QPRT

Caption: Tryptophan metabolism and the kynurenine pathway in inflammatory depression. Abbreviations: IDO, indolamine 2,3-dioxygenase; IFN, interferon; IL, interleukin; KYNA, kynurenic acid; KAT, kynurenine aminotransferase; KMO, kynurenine 3-monooxygenase; Kyn, kynurenine; NAA, nicotinamide; NAD+, nicotinamide adenine dinucleotide; PIC, picolinic acid; PGE2, prostaglandin E2; QUIN, quinolinic acid; QPRT, quinolinate phosphoribosyltransferase; ROS, radical oxygen species; TNF, tumour necrosis factor; Trp, tryptophan; 3-HAA, 3-hydroxyanthranilic acid; 3-HAO, 3-hydroxyanthranillate-3,4-dixogygenase; 3-HK, 3-hydroxykynurenine; 5-HT, serotonin
